4 reactions in ModelSEED biochemistry, ordered through shared intermediates.

1. Glycine + H+ + PROTEIN-LIPOYLLYSINE <=> CO2 + AMINOMETHYLDIHYDROLIPOYL-GCVH
  glycine:H-protein-lipoyllysine oxidoreductase (decarboxylating, acceptor-amino-methylating), rxn19764; EC 1.4.4.2
2. Tetrahydrofolate + AMINOMETHYLDIHYDROLIPOYL-GCVH <=> NH3 + 5-10-Methylenetetrahydrofolate + DIHYDROLIPOYL-GCVH
  [protein]-8-S-aminomethyldihydrolipoyllysine:tetrahydrofolate aminomethyltransferase (ammonia-forming), rxn19766; EC 2.1.2.10
3. NAD + DIHYDROLIPOYL-GCVH <=> NADH + H+ + PROTEIN-LIPOYLLYSINE
  RXN-8629.c, rxn25042; EC 1.8.1.4
4. AMINOMETHYLDIHYDROLIPOYL-GCVH + THF-GLU-N <=> NH3 + DIHYDROLIPOYL-GCVH
  unnamed reaction, rxn41294; EC 2.1.2.10

Name of this MetaCyc pathway: glycine biosynthesis II
Classes: Glycine Biosynthesis; Glycine Degradation; Proteinogenic Amino Acid Biosynthesis; Amino Acid Biosynthesis; Proteinogenic Amino Acid Degradation; Amino Acid Degradation; Degradation/Utilization/Assimilation